Reaction: H(+) (MNXM1) + 3,4-Hexanedione (MNXM36075) + NADPH (MNXM738702) = 4-hydroxyhexan-3-one (MNXM4367) + NADP(+) (MNXM5)
Mass and charge balanced.
Compounds:
- H(+) (MNXM1; mnx:PROTON), H, charge 1, SMILES [H+]
- 3,4-Hexanedione (MNXM36075; chebi:88652), C6H10O2, charge 0, SMILES CCC(=O)C(=O)CC
- NADPH (MNXM738702; chebi:57783), C21H26N7O17P3, charge -4, SMILES NC(=O)C1=CN([C@@H]2O[C@H](COP(=O)([O-])OP(=O)([O-])OC[C@H]3O[C@@H](N4C=NC5=C4N=CN=C5N)[C@H](OP(=O)([O-])[O-])[C@@H]3O)[C@@H](O)[C@H]2O)C=CC1
- 4-hydroxyhexan-3-one (MNXM4367; chebi:18351), C6H12O2, charge 0, SMILES CCC(=O)C(O)CC
- NADP(+) (MNXM5; chebi:58349), C21H25N7O17P3, charge -3, SMILES NC(=O)C1=CC=C[N+]([C@@H]2O[C@H](COP(=O)([O-])OP(=O)([O-])OC[C@H]3O[C@@H](N4C=NC5=C4N=CN=C5N)[C@H](OP(=O)([O-])[O-])[C@@H]3O)[C@@H](O)[C@H]2O)=C1

The same reaction in each source database:
- SABIO-RK: H+ + NADPH + 3,4-Hexanedione = NADP+ + Propioin

Names: L-xylulose reductase; carbonyl reductase (NADPH)
EC numbers: 1.1.1; 1.1.1.10 (L-xylulose reductase); 1.1.1.184 (carbonyl reductase (NADPH))
Source identifiers: SABIO-RK 8044
MetaNetX MNXR133648
